Relations of Homo sapiens CARD14 in Comparative Toxicogenomics Database, through Pathway Commons
Gene-to-gene relations here were derived automatically, often by joining two papers through a shared chemical. They need not mean that one gene acts on the other.

CARD14 has its expression controlled by TGFB1 [PMID 30165855].
CARD14 is affected by 17beta-estradiol [PMID 30165855]; 4,4'-sulfonyldiphenol [PMID 31601247]; 8-Br-cAMP [PMID 22079614]; CGP 52608 [PMID 28238834]; Lactic Acid [PMID 30851411]; N-methyl-4-phenylpyridinium [PMID 24810058]; Resveratrol [PMID 23557933]; Rosiglitazone [PMID 16982809]; aflatoxin B1 [PMID 21641981]; aristolochic acid A [PMID 33212167]; benzo[a]pyrene [PMID 27901495]; endosulfan [PMID 30090376]; manganese(II) chloride [PMID 27913844]; o-anisidine [PMID 28089782]; silicon dioxide [PMID 32721576, 34766707]; sodium arsenite [PMID 28589171, 34032870]; valproic acid [PMID 29154799].
CARD14 is in a complex with RORA.